NR4A2
Organism: Homo sapiens
Identifier: P43354
Protein name: Nuclear receptor subfamily 4 group A member 2

Regulation collected from pathway and interaction resources:
- RXRA (Retinoic acid receptor RXR-alpha) activates NR4A2 [HINT, HPRD, Lit-BM-17, SPIKE, SignaLink3; PMID 7705655, 15604093, 7758108, 16189514, 12122012, 23331499]
- RXRB (Retinoic acid receptor RXR-beta) activates NR4A2 [HINT, HPRD, SIGNOR, SPIKE, SignaLink3; PMID 7705655, 7758108, 15604093, 9636132, 16189514, 23331499]
- CTNNB1 (Catenin beta-1) activates NR4A2 [SignaLink3; PMID 21362399, 23331499]
- NR3C1 (Glucocorticoid receptor) activates NR4A2 [SignaLink3; PMID 15591535, 23331499]
- NR4A1 (Nuclear receptor subfamily 4immunitygroup A member 1) activates NR4A2 [SignaLink3; PMID 12529383, 23331499]
- NR4A3 (Nuclear receptor subfamily 4 group A member 3) activates NR4A2 [SignaLink3; PMID 12529383, 23331499]
- RXRG (Retinoic acid receptor RXR-gamma) activates NR4A2 [SignaLink3; PMID 12122012, 23331499]
- MAPK1 (Mitogen-activated protein kinase 1) activates NR4A2 [PhosphoSite, RLIMS-P, SIGNOR, iPTMnet, phosphoELM; PMID 17681692]
- MAPK7 (Mitogen-activated protein kinase 7) activates NR4A2 [SIGNOR; PMID 17020917]
- PIAS4 (E3 SUMO-protein ligase PIAS4) acts on NR4A2 [HPRD, HPRD-phos; PMID 14559918]
- RPS6KA1 (Ribosomal protein S6 kinase alpha-1) acts on NR4A2 [HPRD, HPRD-phos, PhosphoPoint, PhosphoSite, iPTMnet; PMID 16223362]
- Signalling regulators without a cited paper, each acts on NR4A2: PRKDC [iPTMnet]
- CREB1 (Cyclic AMP-responsive element-binding protein 1) induces transcription of NR4A2 [ExTRI, FANTOM4, NTNU.Curated, ReMap, RegNetwork, TRED, DoRothEA confidence A; PMID 11884470, 12114266, 22294685]
- NFKB1 complex induces transcription of NR4A2 [ExTRI, HTRI, NTNU.Curated; PMID 11884470, 19923853, 20018891]
- NFKB1+NFKB2 complex induces transcription of NR4A2 [ExTRI, HTRI, NTNU.Curated; PMID 11884470, 19923853, 20018891]
- NFKB1+REL complex induces transcription of NR4A2 [ExTRI, HTRI, NTNU.Curated; PMID 11884470, 19923853, 20018891]
- NFKB1+RELA complex induces transcription of NR4A2 [ExTRI, HTRI, NTNU.Curated; PMID 11884470, 19923853, 20018891]
- NFKB1+RELB complex induces transcription of NR4A2 [ExTRI, HTRI, NTNU.Curated; PMID 11884470, 19923853, 20018891]
- NFKB2 complex induces transcription of NR4A2 [ExTRI, HTRI, NTNU.Curated; PMID 11884470, 19923853, 20018891]
- NFKB2+REL complex induces transcription of NR4A2 [ExTRI, HTRI, NTNU.Curated; PMID 11884470, 19923853, 20018891]
- NFKB2+RELA complex induces transcription of NR4A2 [ExTRI, HTRI, NTNU.Curated; PMID 11884470, 19923853, 20018891]
- NFKB2+RELB complex induces transcription of NR4A2 [ExTRI, HTRI, NTNU.Curated; PMID 11884470, 19923853, 20018891]
- REL complex induces transcription of NR4A2 [ExTRI, HTRI, NTNU.Curated; PMID 11884470, 19923853, 20018891]
- RELA complex induces transcription of NR4A2 [ExTRI, HTRI, NTNU.Curated; PMID 11884470, 19923853, 20018891]
- RELA+RELB complex induces transcription of NR4A2 [ExTRI, HTRI, NTNU.Curated; PMID 11884470, 19923853, 20018891]
- RELB complex induces transcription of NR4A2 [ExTRI, HTRI, NTNU.Curated; PMID 11884470, 19923853, 20018891]
- REL+RELA complex induces transcription of NR4A2 [ExTRI, HTRI, NTNU.Curated; PMID 11884470, 19923853, 20018891]
- REL+RELB complex induces transcription of NR4A2 [ExTRI, HTRI, NTNU.Curated; PMID 11884470, 19923853, 20018891]
- RELA (Transcription factor p65) induces transcription of NR4A2 [ExTRI, HTRI, HTRIdb, NTNU.Curated, DoRothEA confidence D; PMID 11884470, 20018891]
- AR (Androgen receptor) regulates transcription of NR4A2 [HTRIdb; PMID 20610535]
- ATF2 (Cyclic AMP-dependent transcription factor ATF-2) induces transcription of NR4A2 [ExTRI, FANTOM4, RegNetwork, TRED, DoRothEA confidence A; PMID 12114266]
- E2F4 (Transcription factor E2F4) regulates transcription of NR4A2 [HTRIdb, PAZAR, ReMap, DoRothEA confidence B; PMID 17531812]
- FOXP3 (Forkhead box protein P3) regulates transcription of NR4A2 [HTRIdb; PMID 20554955]
- LMX1A (LIM homeobox transcription factor 1-alpha) induces transcription of NR4A2 [GOA; PMID 19951692]
- NFKB1 (Nuclear factor NF-kappa-B p105 subunit) induces transcription of NR4A2 [ExTRI, NTNU.Curated, RegNetwork, TRED, DoRothEA confidence D; PMID 11884470]
- NR3C1 (Glucocorticoid receptor) represses transcription of NR4A2 [SIGNOR; PMID 15591535]
- SATB2 (DNA-binding protein SATB2) represses transcription of NR4A2 [SIGNOR; PMID 31666685]
- hsa-miR-129 targets the mRNA of NR4A2 [miRTarBase; PMID 26824182]
- hsa-miR-19a targets the mRNA of NR4A2 [miRTarBase, miRecords; PMID 19885849]
- hsa-miR-302d targets the mRNA of NR4A2 [miRTarBase, miRecords; PMID 19885849]
- hsa-miR-372-3p targets the mRNA of NR4A2 [miRTarBase; PMID 19885849]
- Phosphorylation at Ser126 by MAPK1 [KEA, PhosphoSite, SIGNOR, phosphoELM; PMID 17681692]
- Phosphorylation at Thr129 by MAPK1 [PhosphoSite]
- Phosphorylation at Thr132 by MAPK1 [KEA, PhosphoSite, RLIMS-P, SIGNOR, phosphoELM; PMID 17681692]
- Phosphorylation at Thr185 by MAPK1 [PhosphoSite]
- Phosphorylation at Ser284 by RPS6KA1 [HPRD, KEA; PMID 16223362]
- Phosphorylation at Ser347 by RPS6KA1 [HPRD, KEA, PhosphoSite; PMID 16223362]
- Sumoylation at Lys577 by PIAS4 [HPRD; PMID 14559918]
- Binding partners, no direction known: AVPR2 [KEGG]; CDKN2D [HuRI, IntAct; PMID 31515488, 32296183]; CPN2 [KEGG]; FGF23 [KEGG]; STAR [KEGG]

Intercellular roles and location: intracellular, receptor
NetPath pathways: Corticotropin-releasing hormone (CRH)
SignaLink pathways: Nuclear hormone receptor